SynGO synapse annotation of Atg16l1
Organism: Rattus norvegicus
Type: Gene Ontology causal activity model
Rationale: Figure S7 B,D,F show colocalization of Atg16l1 and the presynaptic marker Bassoon under normal conditions or after induction of autophagy. ATG16l1 is also found in proteomic analyses of synaptic vesicles fractions (PMID: 33376223).. Experimental description: "Primary rat hippocampal neurons were prepared using a modified Banker culture protocol as described previously", e3 Neuron 93, 897-913.e1-e7, February 22, 2017 rabbit polyclonal anti-Atg16L from MBL; Cat# PM040Y
Gene products: Atg16l1

Annotated activities:
1. activity of Atg16l1 [cell-based assay, confocal microscopy, immunodetection assay, wide-field fluorescence microscopy: PMID 28231469]
   occurs in: synapse (part of glutamatergic synapse (part of hippocampal formation)) [PMID 28231469]